Malic enzyme (UniProt Q5MAA9, BMDBP02564)

Organism: Bos taurus
Type: enzyme
General function: Energy production and conversion

Associated metabolites:
NADH